L-proline biosynthesis in Methanococcoides burtonii (strain DSM 6242 / NBRC 107633 / OCM 468 / ACE-M)

Class: Amino-acid biosynthesis

Sub-pathway: L-glutamate 5-semialdehyde from L-glutamate
Step 1 of 2: Glutamate 5-kinase, gene proB (Mbur_2415), UniProt Q12TG0, EC 2.7.2.11
  L-glutamate + ATP = L-glutamyl 5-phosphate + ADP [RHEA:14877]
  Location: Cytoplasm
  Function: Catalyzes the transfer of a phosphate group to glutamate to form L-glutamate 5-phosphate.
  Evidence for the pathway: by sequence model
Step 2 of 2: Gamma-glutamyl phosphate reductase, gene proA (Mbur_2416), UniProt Q12TF9, EC 1.2.1.41
  L-glutamate 5-semialdehyde + phosphate + NADP(+) = L-glutamyl 5-phosphate + NADPH + H(+) [RHEA:19541]
  Location: Cytoplasm
  Evidence for the pathway: by sequence model
